Peptidoglycan recycling in Salmonella choleraesuis (strain SC-B67)

Class: Cell wall biogenesis

Member: Anhydro-N-acetylmuramic acid kinase, gene anmK (SCH_1464), UniProt Q57PJ1, EC 2.7.1.170
  1,6-anhydro-N-acetyl-beta-muramate + ATP + H2O = N-acetyl-D-muramate 6-phosphate + ADP + H(+) [RHEA:24952]
  Function: Catalyzes the specific phosphorylation of 1,6-anhydro-N-acetylmuramic acid (anhMurNAc) with the simultaneous cleavage of the 1,6-anhydro ring, generating MurNAc-6-P. Is required for the utilization of anhMurNAc either imported from the medium or derived from its own cell wall murein, and thus plays a role in cell wall recycling.
  Evidence for the pathway: by sequence model
Member: N-acetylmuramic acid 6-phosphate etherase, gene murQ (SCH_2566), UniProt Q57LE0, EC 4.2.1.126
  N-acetyl-D-muramate 6-phosphate + H2O = N-acetyl-D-glucosamine 6-phosphate + (R)-lactate [RHEA:26410]
  Evidence for the pathway: by sequence model
Member: N-acetyl-D-glucosamine kinase, gene nagK (SCH_1170), UniProt Q57QD5, EC 2.7.1.59
  N-acetyl-D-glucosamine + ATP = N-acetyl-D-glucosamine 6-phosphate + ADP + H(+) [RHEA:17417]
  Evidence for the pathway: by sequence model
Member: Beta-hexosaminidase, gene nagZ (SCH_1159), UniProt Q57QE6, EC 3.2.1.52
  Hydrolysis of terminal non-reducing N-acetyl-D-hexosamine residues in N-acetyl-beta-D-hexosaminides.
  Location: Cytoplasm
  Evidence for the pathway: by sequence model
